One subsystem of Casini2022 - genome scale metabolic model (iMTD22IC) of Methanothermobacter thermautotrophicus Delta H (BioModels MODEL2211290001), a genome-scale metabolic model of Methanothermobacter thermautotrophicus str. Delta H: 1 reaction and 1 gene.

reaction | equation | compartment | EC | gene rule | PMID
glyA: Serine hydroxymethyltransferase | L-Serine + 5,6,7,8-Tetrahydromethanopterin, tetrahydromethanopterin, THMPT ⇌ H2O + Glycine + 5,10-Methylenetetrahydromethanopterin | cytosol | 2.1.2.1 | ISG35_06585 | -

Subsystem: Amino Acids (Glycine)